# Plcl1 (phospholipase C-like 1)

Organism: Mus musculus
Source: PhosphoSitePlus regulatory sites

Modified sites with a known effect (1):
- T94 phosphorylation: KCGGRKKtVSFSSMP | function: molecular association, regulation | protein binding: PPP1CA (disrupted) | PMID 15306641

Protein type: Phospholipase
UniProt: Q3USB7
